Gene cluster studied by experiment.
Organism: Prevotella sp. PINT
Genome: JABKKG010000005.1, 52557-72877
Loci: HPS57_08295-HPS57_08340
Evidence: RNA-Seq
PMID: 33113351

Genes in order:

HPS57_08295, 1-2286 (-): RagB/SusD family nutrient uptake outer membrane protein
HPS57_08300, 2300-5644 (-): transporter, TC 1.B.14.6.1
HPS57_08305, 5697-7139 (-): DUF4957 domain-containing protein
HPS57_08310, 7221-8099 (-): sugar phosphate isomerase/epimerase
HPS57_08320, 10997-11959 (+): CAZyme, PL1_2
HPS57_08325, 12143-13021 (+): sugar phosphate isomerase/epimerase
HPS57_08330, 13236-14732 (+): DUF4957 domain-containing protein
HPS57_08335, 14758-18078 (+): transporter, TC 1.B.14.6.2
HPS57_08340, 18117-20321 (+): RagB/SusD family nutrient uptake outer membrane protein

This is pectin degradation locus of Prevotella sp. PINT (PUL0616).